MNXR136447: rbs_141

Reaction: ADP-D-glucose + ADP = alpha-D-glucose 1-phosphate + ATP
Not balanced or not checked.

The same reaction in each source database:
- ModelSEED rxn11054 (rbs_141): ATP + Glucose-1-phosphate = ADP + ADP-D-glucose
